Curated chemical-gene interactions, Comparative Toxicogenomics Database (part 1 of 6)
Organism: Ovis aries

The compound results in increased expression of mRNA:
- ADIPOQ, LPL, PPARA, PPARGC1A (PMID 19520784)

Interactions in context:
- [[Biotin co-treated with Pantothenic Acid co-treated with INS protein co-treated with Dexamethasone co-treated with 1-Methyl-3-isobutylxanthine co-treated with the compound] results in increased susceptibility to bisphenol A] which results in decreased expression of AAK1 mRNA (PMID 35504463)
- [[Biotin co-treated with Pantothenic Acid co-treated with INS protein co-treated with Dexamethasone co-treated with 1-Methyl-3-isobutylxanthine co-treated with the compound] results in increased susceptibility to bisphenol A] which results in decreased expression of ABCA3 mRNA (PMID 35504463)
- [[Biotin co-treated with Pantothenic Acid co-treated with INS protein co-treated with Dexamethasone co-treated with 1-Methyl-3-isobutylxanthine co-treated with the compound] results in increased susceptibility to bisphenol A] which results in increased expression of ABCA9 mRNA (PMID 35504463)
- [[Biotin co-treated with Pantothenic Acid co-treated with INS protein co-treated with Dexamethasone co-treated with 1-Methyl-3-isobutylxanthine co-treated with the compound] results in increased susceptibility to bisphenol A] which results in decreased expression of ABCC3 mRNA (PMID 35504463)
- [[Biotin co-treated with Pantothenic Acid co-treated with INS protein co-treated with Dexamethasone co-treated with 1-Methyl-3-isobutylxanthine co-treated with the compound] results in increased susceptibility to bisphenol A] which results in decreased expression of ABHD2 mRNA (PMID 35504463)
- [[Biotin co-treated with Pantothenic Acid co-treated with INS protein co-treated with Dexamethasone co-treated with 1-Methyl-3-isobutylxanthine co-treated with the compound] results in increased susceptibility to bisphenol A] which results in decreased expression of ABL2 mRNA (PMID 35504463)
- [[Biotin co-treated with Pantothenic Acid co-treated with INS protein co-treated with Dexamethasone co-treated with 1-Methyl-3-isobutylxanthine co-treated with the compound] results in increased susceptibility to bisphenol A] which results in decreased expression of ABLIM1 mRNA (PMID 35504463)
- [[Biotin co-treated with Pantothenic Acid co-treated with INS protein co-treated with Dexamethasone co-treated with 1-Methyl-3-isobutylxanthine co-treated with the compound] results in increased susceptibility to bisphenol A] which results in decreased expression of ABLIM3 mRNA (PMID 35504463)
- [[Biotin co-treated with Pantothenic Acid co-treated with INS protein co-treated with Dexamethasone co-treated with 1-Methyl-3-isobutylxanthine co-treated with the compound] results in increased susceptibility to bisphenol A] which results in decreased expression of ACP2 mRNA (PMID 35504463)
- [[Biotin co-treated with Pantothenic Acid co-treated with INS protein co-treated with Dexamethasone co-treated with 1-Methyl-3-isobutylxanthine co-treated with the compound] results in increased susceptibility to bisphenol A] which results in decreased expression of ACSM3 mRNA (PMID 35504463)
- [[Biotin co-treated with Pantothenic Acid co-treated with INS protein co-treated with Dexamethasone co-treated with 1-Methyl-3-isobutylxanthine co-treated with the compound] results in increased susceptibility to bisphenol A] which results in decreased expression of ACVR2B mRNA (PMID 35504463)
- [[Biotin co-treated with Pantothenic Acid co-treated with INS protein co-treated with Dexamethasone co-treated with 1-Methyl-3-isobutylxanthine co-treated with the compound] results in increased susceptibility to bisphenol A] which results in decreased expression of ADAM18 mRNA (PMID 35504463)
- [[Biotin co-treated with Pantothenic Acid co-treated with INS protein co-treated with Dexamethasone co-treated with 1-Methyl-3-isobutylxanthine co-treated with the compound] results in increased susceptibility to bisphenol A] which results in decreased expression of ADAMTS12 mRNA (PMID 35504463)
- [[Biotin co-treated with Pantothenic Acid co-treated with INS protein co-treated with Dexamethasone co-treated with 1-Methyl-3-isobutylxanthine co-treated with the compound] results in increased susceptibility to bisphenol A] which results in decreased expression of ADAMTS9 mRNA (PMID 35504463)
- [[Biotin co-treated with Pantothenic Acid co-treated with INS protein co-treated with Dexamethasone co-treated with 1-Methyl-3-isobutylxanthine co-treated with the compound] results in increased susceptibility to bisphenol A] which results in decreased expression of ADGRL1 mRNA (PMID 35504463)
- [[Biotin co-treated with Pantothenic Acid co-treated with INS protein co-treated with Dexamethasone co-treated with 1-Methyl-3-isobutylxanthine co-treated with the compound] results in increased susceptibility to bisphenol A] which results in decreased expression of ADGRL2 mRNA (PMID 35504463)
- [[Biotin co-treated with Pantothenic Acid co-treated with INS protein co-treated with Dexamethasone co-treated with 1-Methyl-3-isobutylxanthine co-treated with the compound] results in increased susceptibility to bisphenol A] which results in decreased expression of ADGRV1 mRNA (PMID 35504463)
- [[Biotin co-treated with Pantothenic Acid co-treated with INS protein co-treated with Dexamethasone co-treated with 1-Methyl-3-isobutylxanthine co-treated with the compound] results in increased susceptibility to bisphenol A] which results in increased expression of ADIG mRNA (PMID 35504463)
- [[Biotin co-treated with Pantothenic Acid co-treated with INS protein co-treated with Dexamethasone co-treated with 1-Methyl-3-isobutylxanthine co-treated with the compound] results in increased susceptibility to bisphenol A] which results in decreased expression of ADIRF mRNA (PMID 35504463)
- [[Biotin co-treated with Pantothenic Acid co-treated with INS protein co-treated with Dexamethasone co-treated with 1-Methyl-3-isobutylxanthine co-treated with the compound] results in increased susceptibility to bisphenol A] which results in decreased expression of ADPRH mRNA (PMID 35504463)
- [[Biotin co-treated with Pantothenic Acid co-treated with INS protein co-treated with Dexamethasone co-treated with 1-Methyl-3-isobutylxanthine co-treated with the compound] results in increased susceptibility to bisphenol A] which results in decreased expression of ADRA1A mRNA (PMID 35504463)
- [[Biotin co-treated with Pantothenic Acid co-treated with INS protein co-treated with Dexamethasone co-treated with 1-Methyl-3-isobutylxanthine co-treated with the compound] results in increased susceptibility to bisphenol A] which results in decreased expression of AFDN mRNA (PMID 35504463)
- [[Biotin co-treated with Pantothenic Acid co-treated with INS protein co-treated with Dexamethasone co-treated with 1-Methyl-3-isobutylxanthine co-treated with the compound] results in increased susceptibility to bisphenol A] which results in decreased expression of AFF2 mRNA (PMID 35504463)
- [[Biotin co-treated with Pantothenic Acid co-treated with INS protein co-treated with Dexamethasone co-treated with 1-Methyl-3-isobutylxanthine co-treated with the compound] results in increased susceptibility to bisphenol A] which results in decreased expression of AFP mRNA (PMID 35504463)
- [[Biotin co-treated with Pantothenic Acid co-treated with INS protein co-treated with Dexamethasone co-treated with 1-Methyl-3-isobutylxanthine co-treated with the compound] results in increased susceptibility to bisphenol A] which results in decreased expression of AGO3 mRNA (PMID 35504463)
- [[Biotin co-treated with Pantothenic Acid co-treated with INS protein co-treated with Dexamethasone co-treated with 1-Methyl-3-isobutylxanthine co-treated with the compound] results in increased susceptibility to bisphenol A] which results in decreased expression of AGO4 mRNA (PMID 35504463)
- [[Biotin co-treated with Pantothenic Acid co-treated with INS protein co-treated with Dexamethasone co-treated with 1-Methyl-3-isobutylxanthine co-treated with the compound] results in increased susceptibility to bisphenol A] which results in increased expression of AGPAT2 mRNA (PMID 35504463)
- [[Biotin co-treated with Pantothenic Acid co-treated with INS protein co-treated with Dexamethasone co-treated with 1-Methyl-3-isobutylxanthine co-treated with the compound] results in increased susceptibility to bisphenol A] which results in increased expression of AGTR2 mRNA (PMID 35504463)
- [[Biotin co-treated with Pantothenic Acid co-treated with INS protein co-treated with Dexamethasone co-treated with 1-Methyl-3-isobutylxanthine co-treated with the compound] results in increased susceptibility to bisphenol A] which results in decreased expression of AKAP12 mRNA (PMID 35504463)
- [[Biotin co-treated with Pantothenic Acid co-treated with INS protein co-treated with Dexamethasone co-treated with 1-Methyl-3-isobutylxanthine co-treated with the compound] results in increased susceptibility to bisphenol A] which results in decreased expression of AKT3 mRNA (PMID 35504463)
- [[Biotin co-treated with Pantothenic Acid co-treated with INS protein co-treated with Dexamethasone co-treated with 1-Methyl-3-isobutylxanthine co-treated with the compound] results in increased susceptibility to bisphenol A] which results in decreased expression of AMIGO2 mRNA (PMID 35504463)
- [[Biotin co-treated with Pantothenic Acid co-treated with INS protein co-treated with Dexamethasone co-treated with 1-Methyl-3-isobutylxanthine co-treated with the compound] results in increased susceptibility to bisphenol A] which results in decreased expression of ANK3 mRNA (PMID 35504463)
- [[Biotin co-treated with Pantothenic Acid co-treated with INS protein co-treated with Dexamethasone co-treated with 1-Methyl-3-isobutylxanthine co-treated with the compound] results in increased susceptibility to bisphenol A] which results in decreased expression of ANKRD12 mRNA (PMID 35504463)
- [[Biotin co-treated with Pantothenic Acid co-treated with INS protein co-treated with Dexamethasone co-treated with 1-Methyl-3-isobutylxanthine co-treated with the compound] results in increased susceptibility to bisphenol A] which results in decreased expression of ANKRD29 mRNA (PMID 35504463)
- [[Biotin co-treated with Pantothenic Acid co-treated with INS protein co-treated with Dexamethasone co-treated with 1-Methyl-3-isobutylxanthine co-treated with the compound] results in increased susceptibility to bisphenol A] which results in decreased expression of ANKRD44 mRNA (PMID 35504463)
- [[Biotin co-treated with Pantothenic Acid co-treated with INS protein co-treated with Dexamethasone co-treated with 1-Methyl-3-isobutylxanthine co-treated with the compound] results in increased susceptibility to bisphenol A] which results in decreased expression of ANKS4B mRNA (PMID 35504463)
- [[Biotin co-treated with Pantothenic Acid co-treated with INS protein co-treated with Dexamethasone co-treated with 1-Methyl-3-isobutylxanthine co-treated with the compound] results in increased susceptibility to bisphenol A] which results in decreased expression of APOA1 mRNA (PMID 35504463)
- [[Biotin co-treated with Pantothenic Acid co-treated with INS protein co-treated with Dexamethasone co-treated with 1-Methyl-3-isobutylxanthine co-treated with the compound] results in increased susceptibility to bisphenol A] which results in decreased expression of ARHGAP23 mRNA (PMID 35504463)
- [[Biotin co-treated with Pantothenic Acid co-treated with INS protein co-treated with Dexamethasone co-treated with 1-Methyl-3-isobutylxanthine co-treated with the compound] results in increased susceptibility to bisphenol A] which results in decreased expression of ARHGAP42 mRNA (PMID 35504463)
- [[Biotin co-treated with Pantothenic Acid co-treated with INS protein co-treated with Dexamethasone co-treated with 1-Methyl-3-isobutylxanthine co-treated with the compound] results in increased susceptibility to bisphenol A] which results in decreased expression of ARL4C mRNA (PMID 35504463)
- [[Biotin co-treated with Pantothenic Acid co-treated with INS protein co-treated with Dexamethasone co-treated with 1-Methyl-3-isobutylxanthine co-treated with the compound] results in increased susceptibility to bisphenol A] which results in decreased expression of ARRB1 mRNA (PMID 35504463)
- [[Biotin co-treated with Pantothenic Acid co-treated with INS protein co-treated with Dexamethasone co-treated with 1-Methyl-3-isobutylxanthine co-treated with the compound] results in increased susceptibility to bisphenol A] which results in decreased expression of ARRDC2 mRNA (PMID 35504463)
- [[Biotin co-treated with Pantothenic Acid co-treated with INS protein co-treated with Dexamethasone co-treated with 1-Methyl-3-isobutylxanthine co-treated with the compound] results in increased susceptibility to bisphenol A] which results in decreased expression of ASXL2 mRNA (PMID 35504463)
- [[Biotin co-treated with Pantothenic Acid co-treated with INS protein co-treated with Dexamethasone co-treated with 1-Methyl-3-isobutylxanthine co-treated with the compound] results in increased susceptibility to bisphenol A] which results in decreased expression of ASXL3 mRNA (PMID 35504463)
- [[Biotin co-treated with Pantothenic Acid co-treated with INS protein co-treated with Dexamethasone co-treated with 1-Methyl-3-isobutylxanthine co-treated with the compound] results in increased susceptibility to bisphenol A] which results in decreased expression of ATF7IP2 mRNA (PMID 35504463)
- [[Biotin co-treated with Pantothenic Acid co-treated with INS protein co-treated with Dexamethasone co-treated with 1-Methyl-3-isobutylxanthine co-treated with the compound] results in increased susceptibility to bisphenol A] which results in decreased expression of ATP10A mRNA (PMID 35504463)
- [[Biotin co-treated with Pantothenic Acid co-treated with INS protein co-treated with Dexamethasone co-treated with 1-Methyl-3-isobutylxanthine co-treated with the compound] results in increased susceptibility to bisphenol A] which results in decreased expression of ATP11A mRNA (PMID 35504463)
- [[Biotin co-treated with Pantothenic Acid co-treated with INS protein co-treated with Dexamethasone co-treated with 1-Methyl-3-isobutylxanthine co-treated with the compound] results in increased susceptibility to bisphenol A] which results in decreased expression of ATP12A mRNA (PMID 35504463)
- [[Biotin co-treated with Pantothenic Acid co-treated with INS protein co-treated with Dexamethasone co-treated with 1-Methyl-3-isobutylxanthine co-treated with the compound] results in increased susceptibility to bisphenol A] which results in decreased expression of ATP8B1 mRNA (PMID 35504463)
- [[Biotin co-treated with Pantothenic Acid co-treated with INS protein co-treated with Dexamethasone co-treated with 1-Methyl-3-isobutylxanthine co-treated with the compound] results in increased susceptibility to bisphenol A] which results in decreased expression of ATRNL1 mRNA (PMID 35504463)
- [[Biotin co-treated with Pantothenic Acid co-treated with INS protein co-treated with Dexamethasone co-treated with 1-Methyl-3-isobutylxanthine co-treated with the compound] results in increased susceptibility to bisphenol A] which results in decreased expression of ATXN1 mRNA (PMID 35504463)
- [[Biotin co-treated with Pantothenic Acid co-treated with INS protein co-treated with Dexamethasone co-treated with 1-Methyl-3-isobutylxanthine co-treated with the compound] results in increased susceptibility to bisphenol A] which results in increased expression of AVPI1 mRNA (PMID 35504463)
- [[Biotin co-treated with Pantothenic Acid co-treated with INS protein co-treated with Dexamethasone co-treated with 1-Methyl-3-isobutylxanthine co-treated with the compound] results in increased susceptibility to bisphenol A] which results in decreased expression of B3GNT5 mRNA (PMID 35504463)
- [[Biotin co-treated with Pantothenic Acid co-treated with INS protein co-treated with Dexamethasone co-treated with 1-Methyl-3-isobutylxanthine co-treated with the compound] results in increased susceptibility to bisphenol A] which results in decreased expression of BBX mRNA (PMID 35504463)
- [[Biotin co-treated with Pantothenic Acid co-treated with INS protein co-treated with Dexamethasone co-treated with 1-Methyl-3-isobutylxanthine co-treated with the compound] results in increased susceptibility to bisphenol A] which results in decreased expression of BCAT1 mRNA (PMID 35504463)
- [[Biotin co-treated with Pantothenic Acid co-treated with INS protein co-treated with Dexamethasone co-treated with 1-Methyl-3-isobutylxanthine co-treated with the compound] results in increased susceptibility to bisphenol A] which results in decreased expression of BCL7A mRNA (PMID 35504463)
- [[Biotin co-treated with Pantothenic Acid co-treated with INS protein co-treated with Dexamethasone co-treated with 1-Methyl-3-isobutylxanthine co-treated with the compound] results in increased susceptibility to bisphenol A] which results in decreased expression of BEND7 mRNA (PMID 35504463)
- [[Biotin co-treated with Pantothenic Acid co-treated with INS protein co-treated with Dexamethasone co-treated with 1-Methyl-3-isobutylxanthine co-treated with the compound] results in increased susceptibility to bisphenol A] which results in decreased expression of BHLHE40 mRNA (PMID 35504463)
- [[Biotin co-treated with Pantothenic Acid co-treated with INS protein co-treated with Dexamethasone co-treated with 1-Methyl-3-isobutylxanthine co-treated with the compound] results in increased susceptibility to bisphenol A] which results in decreased expression of BICD1 mRNA (PMID 35504463)
- [[Biotin co-treated with Pantothenic Acid co-treated with INS protein co-treated with Dexamethasone co-treated with 1-Methyl-3-isobutylxanthine co-treated with the compound] results in increased susceptibility to bisphenol A] which results in decreased expression of BMPR2 mRNA (PMID 35504463)
- [[Biotin co-treated with Pantothenic Acid co-treated with INS protein co-treated with Dexamethasone co-treated with 1-Methyl-3-isobutylxanthine co-treated with the compound] results in increased susceptibility to bisphenol A] which results in decreased expression of BNC2 mRNA (PMID 35504463)
- [[Biotin co-treated with Pantothenic Acid co-treated with INS protein co-treated with Dexamethasone co-treated with 1-Methyl-3-isobutylxanthine co-treated with the compound] results in increased susceptibility to bisphenol A] which results in decreased expression of BNIP3 mRNA (PMID 35504463)
- [[Biotin co-treated with Pantothenic Acid co-treated with INS protein co-treated with Dexamethasone co-treated with 1-Methyl-3-isobutylxanthine co-treated with the compound] results in increased susceptibility to bisphenol A] which results in decreased expression of BRAF mRNA (PMID 35504463)
- [[Biotin co-treated with Pantothenic Acid co-treated with INS protein co-treated with Dexamethasone co-treated with 1-Methyl-3-isobutylxanthine co-treated with the compound] results in increased susceptibility to bisphenol A] which results in decreased expression of BTBD3 mRNA (PMID 35504463)
- [[Biotin co-treated with Pantothenic Acid co-treated with INS protein co-treated with Dexamethasone co-treated with 1-Methyl-3-isobutylxanthine co-treated with the compound] results in increased susceptibility to bisphenol A] which results in decreased expression of C15H11ORF42 mRNA (PMID 35504463)
- [[Biotin co-treated with Pantothenic Acid co-treated with INS protein co-treated with Dexamethasone co-treated with 1-Methyl-3-isobutylxanthine co-treated with the compound] results in increased susceptibility to bisphenol A] which results in decreased expression of C1H21ORF91 mRNA (PMID 35504463)
- [[Biotin co-treated with Pantothenic Acid co-treated with INS protein co-treated with Dexamethasone co-treated with 1-Methyl-3-isobutylxanthine co-treated with the compound] results in increased susceptibility to bisphenol A] which results in decreased expression of CADM2 mRNA (PMID 35504463)
- [[Biotin co-treated with Pantothenic Acid co-treated with INS protein co-treated with Dexamethasone co-treated with 1-Methyl-3-isobutylxanthine co-treated with the compound] results in increased susceptibility to bisphenol A] which results in decreased expression of CAMTA1 mRNA (PMID 35504463)
- [[Biotin co-treated with Pantothenic Acid co-treated with INS protein co-treated with Dexamethasone co-treated with 1-Methyl-3-isobutylxanthine co-treated with the compound] results in increased susceptibility to bisphenol A] which results in decreased expression of CARD11 mRNA (PMID 35504463)
- [[Biotin co-treated with Pantothenic Acid co-treated with INS protein co-treated with Dexamethasone co-treated with 1-Methyl-3-isobutylxanthine co-treated with the compound] results in increased susceptibility to bisphenol A] which results in increased expression of CAV1 mRNA (PMID 35504463)
- [[Biotin co-treated with Pantothenic Acid co-treated with INS protein co-treated with Dexamethasone co-treated with 1-Methyl-3-isobutylxanthine co-treated with the compound] results in increased susceptibility to bisphenol A] which results in increased expression of CAV2 mRNA (PMID 35504463)
- [[Biotin co-treated with Pantothenic Acid co-treated with INS protein co-treated with Dexamethasone co-treated with 1-Methyl-3-isobutylxanthine co-treated with the compound] results in increased susceptibility to bisphenol A] which results in increased expression of CAVIN2 mRNA (PMID 35504463)
- [[Biotin co-treated with Pantothenic Acid co-treated with INS protein co-treated with Dexamethasone co-treated with 1-Methyl-3-isobutylxanthine co-treated with the compound] results in increased susceptibility to bisphenol A] which results in decreased expression of CBL mRNA (PMID 35504463)
- [[Biotin co-treated with Pantothenic Acid co-treated with INS protein co-treated with Dexamethasone co-treated with 1-Methyl-3-isobutylxanthine co-treated with the compound] results in increased susceptibility to bisphenol A] which results in decreased expression of CBLN2 mRNA (PMID 35504463)
- [[Biotin co-treated with Pantothenic Acid co-treated with INS protein co-treated with Dexamethasone co-treated with 1-Methyl-3-isobutylxanthine co-treated with the compound] results in increased susceptibility to bisphenol A] which results in decreased expression of CCDC30 mRNA (PMID 35504463)
- [[Biotin co-treated with Pantothenic Acid co-treated with INS protein co-treated with Dexamethasone co-treated with 1-Methyl-3-isobutylxanthine co-treated with the compound] results in increased susceptibility to bisphenol A] which results in increased expression of CCDC8 mRNA (PMID 35504463)
- [[Biotin co-treated with Pantothenic Acid co-treated with INS protein co-treated with Dexamethasone co-treated with 1-Methyl-3-isobutylxanthine co-treated with the compound] results in increased susceptibility to bisphenol A] which results in decreased expression of CCDC80 mRNA (PMID 35504463)
- [[Biotin co-treated with Pantothenic Acid co-treated with INS protein co-treated with Dexamethasone co-treated with 1-Methyl-3-isobutylxanthine co-treated with the compound] results in increased susceptibility to bisphenol A] which results in decreased expression of CCDC88C mRNA (PMID 35504463)
- [[Biotin co-treated with Pantothenic Acid co-treated with INS protein co-treated with Dexamethasone co-treated with 1-Methyl-3-isobutylxanthine co-treated with the compound] results in increased susceptibility to bisphenol A] which results in decreased expression of CD14 mRNA (PMID 35504463)
- [[Biotin co-treated with Pantothenic Acid co-treated with INS protein co-treated with Dexamethasone co-treated with 1-Methyl-3-isobutylxanthine co-treated with the compound] results in increased susceptibility to bisphenol A] which results in decreased expression of CD37 mRNA (PMID 35504463)
- [[Biotin co-treated with Pantothenic Acid co-treated with INS protein co-treated with Dexamethasone co-treated with 1-Methyl-3-isobutylxanthine co-treated with the compound] results in increased susceptibility to bisphenol A] which results in decreased expression of CD53 mRNA (PMID 35504463)
- [[Biotin co-treated with Pantothenic Acid co-treated with INS protein co-treated with Dexamethasone co-treated with 1-Methyl-3-isobutylxanthine co-treated with the compound] results in increased susceptibility to bisphenol A] which results in decreased expression of CD68 mRNA (PMID 35504463)
- [[Biotin co-treated with Pantothenic Acid co-treated with INS protein co-treated with Dexamethasone co-treated with 1-Methyl-3-isobutylxanthine co-treated with the compound] results in increased susceptibility to bisphenol A] which results in decreased expression of CDC42BPA mRNA (PMID 35504463)
- [[Biotin co-treated with Pantothenic Acid co-treated with INS protein co-treated with Dexamethasone co-treated with 1-Methyl-3-isobutylxanthine co-treated with the compound] results in increased susceptibility to bisphenol A] which results in decreased expression of CDH16 mRNA (PMID 35504463)
- [[Biotin co-treated with Pantothenic Acid co-treated with INS protein co-treated with Dexamethasone co-treated with 1-Methyl-3-isobutylxanthine co-treated with the compound] results in increased susceptibility to bisphenol A] which results in decreased expression of CDK6 mRNA (PMID 35504463)
- [[Biotin co-treated with Pantothenic Acid co-treated with INS protein co-treated with Dexamethasone co-treated with 1-Methyl-3-isobutylxanthine co-treated with the compound] results in increased susceptibility to bisphenol A] which results in decreased expression of CDKL2 mRNA (PMID 35504463)
- [[Biotin co-treated with Pantothenic Acid co-treated with INS protein co-treated with Dexamethasone co-treated with 1-Methyl-3-isobutylxanthine co-treated with the compound] results in increased susceptibility to bisphenol A] which results in decreased expression of CDKL5 mRNA (PMID 35504463)
- [[Biotin co-treated with Pantothenic Acid co-treated with INS protein co-treated with Dexamethasone co-treated with 1-Methyl-3-isobutylxanthine co-treated with the compound] results in increased susceptibility to bisphenol A] which results in decreased expression of CDYL2 mRNA (PMID 35504463)

Compound: Rosiglitazone (MeSH D000077154)
